# GPC4
Organism: Homo sapiens
Identifier: O75487
Protein name: Glypican-4

Regulation collected from pathway and interaction resources:
- COL18A1 (Collagen alpha-1(XVIII) chain) acts on GPC4 [CellTalkDB, Fantom5, HPRD, Ramilowski2015, connectomeDB2020, iTALK; PMID 11336704]
- FGF2 (Fibroblast growth factor 2) acts on GPC4 [CellTalkDB, Cellinker, EMBRACE, Fantom5, HPRD, Ramilowski2015, connectomeDB2020, iTALK; PMID 11066092]
- AR (Androgen receptor) regulates transcription of GPC4 [HTRIdb; PMID 20610535]
- SP1 (Transcription factor Sp1) induces transcription of GPC4 [ExTRI, NTNU.Curated; PMID 15297147]
- hsa-miR-125a-3p targets the mRNA of GPC4 [miRTarBase; PMID 22644326]

Intercellular roles and location: adhesion, cell adhesion, cell surface, ecm, extracellular, intracellular, ligand regulator, peripheral, plasma membrane, plasma membrane peripheral, plasma membrane transmembrane, receptor, receptor regulator, secreted, transmembrane, transmembrane predicted